Caption: A diagram of tetrahydrofolate (THF)-dependent methionine transmethylation and transsulfuration for glutathione synthesis. The methionine cycle (transmethylation) involves the regeneration of methionine from homocysteine via the B12-dependent transfer of a methyl group from 5-methyl-tetrahydrofolate (5-CH3THF) via the methionine synthase (MS) reaction. Methionine is then activated to S-adenosylmethionine (SAM), the methyl donor for multiple cellular methyltransferase (MTase) reactions for the methylation of essential molecules such as DNA, RNA, proteins, phospholipids, creatine, and neurotransmitters. The transfer of the methyl group from SAM results in the demethylated product S-adenosylhomocysteine (SAH). The reversible hydrolysis of SAH to homocysteine and adenosine by the SAH hydrolase (SAHH) reaction completes the methionine cycle. Homocysteine can then be either remethylated to methionine or irreversibly removed from the methionine cycle by cystathionine beta synthase (CBS). This is a one-way reaction that permanently removes homocysteine from the methionine cycle and initiates the transsulfuration pathway for the synthesis of cysteine and glutathione. Glutathione is shown in its active reduced form (GSH) and inactive oxidized disulfide form (GSSG). Vital cell functions dependent on these inter-dependent pathways include proliferation (e.g., immune function, DNA synthesis and repair), methylation (e.g., DNA, RNA, proteins, phospholipids, neurotranmitters and creatine) and redox homeostasis (e.g., cell signaling, detoxification, stress response, cell cycle progression and apoptosis)
Paper: Metabolic Imbalance Associated with Methylation Dysregulation and Oxidative Damage in Children with Autism. Stepan Melnyk, et al. J Autism Dev Disord. ;42(3):367-377. PMC3342663, Fig. 1
Pathway figure: A diagram of tetrahydrofolate (THF)-dependent methionine transmethylation and transsulfuration for glutathione synthesis
